Organism: Saccharomyces cerevisiae S288C
EC: 1.1.1.42
Location: Cytoplasm
General function: Involved in magnesium ion binding
Specific function: May function in the production of NADPH for fatty acid and sterol synthesis

## Pathways
Glutathione metabolism (PW002395); Nitrogen metabolism (PW002504); Citrate cycle (TCA cycle) (ec00020); Glutathione metabolism (ec00480); Nitrogen metabolism (ec00910)

## Reactions
Isocitric acid + NADP => Carbon dioxide + hydron + NADPH + Oxoglutaric acid
NADP + Isocitric acid => Oxoglutaric acid + Carbon dioxide + NADPH

## Metabolites
Isocitric acid; Oxoglutaric acid; Oxalosuccinic acid; NADPH; NADP; hydron; Carbon dioxide

## Gene Ontology
Function: magnesium ion binding; oxidoreductase activity, acting on CH-OH group of donors; oxidoreductase activity, acting on the CH-OH group of donors, NAD or NADP as acceptor; catalytic activity; isocitrate dehydrogenase activity; NAD or NADH binding; isocitrate dehydrogenase (NADP+) activity; binding; nucleotide binding; ion binding; cation binding; metal ion binding; oxidoreductase activity
Process: oxidation reduction; organic acid metabolic process; oxoacid metabolic process; carboxylic acid metabolic process; metabolic process; cellular metabolic process; isocitrate metabolic process

## References
PMID 8068643, PMID 9169871, PMID 14562106

Protein: Isocitrate dehydrogenase [NADP] cytoplasmic (IDP2, YLR174W, UniProt P41939); also called IDH, IDP, NADP(+)-specific ICDH, Oxalosuccinate decarboxylase